MNXR148196: exo-alpha-sialidase

Reaction: N-acetylneuraminate + Lactosylceramide = GM3 + H2O
Not balanced or not checked.
Compounds:
- N-acetylneuraminate (MNXM1106046; chebi:35418), C11H18NO9, charge -1, SMILES CC(=O)N[C@H]1[C@H]([C@H](O)[C@H](O)CO)OC(O)(C(=O)[O-])C[C@@H]1O
- Lactosylceramide (MNXM732117; keggG:G00092)
- GM3 (MNXM737640; keggG:G00108)
- H2O (WATER; mnx:WATER), H2O, charge 0, SMILES [H]O[H]
EC numbers: 3.2.1.18 (exo-alpha-sialidase)

The same reaction in each source database:
- KEGG R05999: Lactosylceramide + N-Acetylneuraminate <=> GM3 + H2O
